MNXR193499: reaction in the MetaNetX namespace

Reaction: GDP (MNXM1103285) + alpha-L-Fuc-(1->2)-[alpha-D-Gal-(1->3)]-beta-D-Gal-(1->3)-alpha-D-GalNAc-(1->3)-alpha-D-GlcNAc-PP-Und (MNXM1132535) + H(+) (MNXM1) = alpha-D-Gal-(1->3)-beta-D-Gal-(1->3)-alpha-D-GalNAc-(1->3)-alpha-D-GlcNAc-PP-undecaprenol (MNXM1132534) + GDP-beta-L-fucose (MNXM1364176)
Mass and charge balanced.
Compounds:
- GDP (MNXM1103285; chebi:58189), C10H12N5O11P2, charge -3, SMILES NC1=NC2=C(N=CN2[C@@H]2O[C@H](COP(=O)([O-])OP(=O)([O-])[O-])[C@@H](O)[C@H]2O)C(=O)N1
- alpha-L-Fuc-(1->2)-[alpha-D-Gal-(1->3)]-beta-D-Gal-(1->3)-alpha-D-GalNAc-(1->3)-alpha-D-GlcNAc-PP-Und (MNXM1132535; metacycM:CPD-23795), C89H146N2O31P2, charge -2, SMILES CC(=O)N[C@H]1[C@@H](O[C@H]2[C@H](O)[C@@H](CO)O[C@H](OP(=O)([O-])OP(=O)([O-])OC/C=C(/C)CC/C=C(/C)CC/C=C(/C)CC/C=C(/C)CC/C=C(/C)CC/C=C(/C)CC/C=C(/C)CC/C=C(/C)CC/C=C(/C)CC/C=C(/C)CCC=C(C)C)[C@@H]2NC(C)=O)O[C@H](CO)[C@H](O)[C@@H]1O[C@@H]1O[C@H](CO)[C@H](O)[C@H](O[C@H]2O[C@H](CO)[C@H](O)[C@H](O)[C@H]2O)[C@H]1O[C@@H]1O[C@@H](C)[C@@H](O)[C@@H](O)[C@@H]1O
- H(+) (MNXM1; mnx:PROTON), H, charge 1, SMILES [H+]
- alpha-D-Gal-(1->3)-beta-D-Gal-(1->3)-alpha-D-GalNAc-(1->3)-alpha-D-GlcNAc-PP-undecaprenol (MNXM1132534; metacycM:CPD-23794), C83H136N2O27P2, charge -2, SMILES CC(=O)N[C@H]1[C@@H](O[C@H]2[C@H](O)[C@@H](CO)O[C@H](OP(=O)([O-])OP(=O)([O-])OC/C=C(/C)CC/C=C(/C)CC/C=C(/C)CC/C=C(/C)CC/C=C(/C)CC/C=C(/C)CC/C=C(/C)CC/C=C(/C)CC/C=C(/C)CC/C=C(/C)CCC=C(C)C)[C@@H]2NC(C)=O)O[C@H](CO)[C@H](O)[C@@H]1O[C@@H]1O[C@H](CO)[C@H](O)[C@H](O[C@H]2O[C@H](CO)[C@H](O)[C@H](O)[C@H]2O)[C@H]1O
- GDP-beta-L-fucose (MNXM1364176; chebi:57273), C16H23N5O15P2, charge -2, SMILES C[C@@H]1O[C@H](OP(=O)([O-])OP(=O)([O-])OC[C@H]2O[C@@H](N3C=NC4=C3N=C(N)NC4=O)[C@H](O)[C@@H]2O)[C@@H](O)[C@H](O)[C@@H]1O
EC numbers: 2.4.1

The same reaction in each source database:
- MetaCyc RXN-21889: GDP-beta-L-fucose + alpha-D-Gal-(1->3)-beta-D-Gal-(1->3)-alpha-D-GalNAc-(1->3)-alpha-D-GlcNAc-PP-undecaprenol => GDP + alpha-L-Fuc-(1->2)-[alpha-D-Gal-(1->3)]-beta-D-Gal-(1->3)-alpha-D-GalNAc-(1->3)-alpha-D-GlcNAc-PP-Und + H+
